Pathway: glycerophospholipid metabolism
Organism: Nostoc sp. (strain PCC 7120 / SAG 25.82 / UTEX 2576)

Class: Membrane lipid metabolism

Member: Glycerol-3-phosphate dehydrogenase [NAD(P)+], gene gpsA (all1693), UniProt Q8YWC2, EC 1.1.1.94
  dihydroxyacetone phosphate + NADH + H(+) => sn-glycerol 3-phosphate + NAD(+) [RHEA:11092]
  dihydroxyacetone phosphate + NADPH + H(+) => sn-glycerol 3-phosphate + NADP(+) [RHEA:11096]
  Location: Cytoplasm
  Function: Catalyzes the reduction of the glycolytic intermediate dihydroxyacetone phosphate (DHAP) to sn-glycerol 3-phosphate (G3P), the key precursor for phospholipid synthesis.
  Evidence for the pathway: by sequence model
